MNXR199140: 3'-phosphoadenylyl-sulfate:heparosan-D-glucuronate N-sulfonotransferase

Reaction: adenosine 3',5'-bisphosphate + Heparosan-N-sulfate D-glucuronate = 3'-phosphoadenylyl sulfate + Heparosan D-glucuronate
Mass and charge balanced.
Compounds:
- adenosine 3',5'-bisphosphate (MNXM1103458; chebi:58343), C10H11N5O10P2, charge -4, SMILES NC1=NC=NC2=C1N=CN2[C@@H]1O[C@H](COP(=O)([O-])[O-])[C@@H](OP(=O)([O-])[O-])[C@H]1O
- Heparosan-N-sulfate D-glucuronate (MNXM741588; keggC:C04196), C12H19NO14S*2, charge 0, SMILES [*]O[C@H]1O[C@H](CO)[C@@H](O[C@@H]2O[C@H](C(=O)O)[C@@H](O[*])[C@H](O)[C@H]2O)[C@H](O)[C@H]1NS(=O)(=O)O
- 3'-phosphoadenylyl sulfate (MNXM1104555; chebi:58339), C10H11N5O13P2S, charge -4, SMILES NC1=NC=NC2=C1N=CN2[C@@H]1O[C@H](COP(=O)([O-])OS(=O)(=O)[O-])[C@@H](OP(=O)([O-])[O-])[C@H]1O
- Heparosan D-glucuronate (MNXM1562537; keggC:C22551), C12H19NO11*2, charge 0, SMILES [*]O[C@H]1O[C@H](CO)[C@@H](O[C@@H]2O[C@H](C(=O)O)[C@@H](O[*])[C@H](O)[C@H]2O)[C@H](O)[C@H]1N
EC numbers: 2.8.2.8 ([heparan sulfate]-glucosamine N-sulfotransferase)

The same reaction in each source database:
- KEGG R13047 (3'-phosphoadenylyl-sulfate:heparosan-D-glucuronate N-sulfonotransferase): 3'-Phosphoadenylyl sulfate + Heparosan D-glucuronate <=> Adenosine 3',5'-bisphosphate + Heparosan-N-sulfate D-glucuronate
